Pathway figure: Autophagy and apoptosis mediated by the cytoplasmic activity of p53 protein under basal conditions
Paper: p53-Mediated Molecular Control of Autophagy in Tumor Cells. Maria Mrakovcic, et al. Biomolecules. 2018 Jun;8(2):14. PMC6022997, F2
Candidate Homo sapiens genes, from OCR of the figure and alias matching: BAD, BAX, BCL2, TIGAR, USP10, MTOR, USP13, ATG13, ULK1, BECN1

Caption: Autophagy and apoptosis mediated by the cytoplasmic activity of p53 protein under basal conditions. Cytoplasmic p53 protein inhibits autophagic cell death by inducing Beclin-1 (BECN1) degradation via the ubiquitin-specific peptidases USP10 and USP13 and/or inhibiting the AMPK-mTOR-ULK1 signaling pathway. It is unclear whether the canonical pathway is mediated by direct p53/FIP200 interaction or whether this represents an extra pathway. TP53-induced glycolysis and apoptosis regulator (TIGAR) inhibits autophagy by downregulation of glycolysis and suppression of reactive oxygen species (ROS) formation. p63/p73 possibly also possess transcription-independent inhibitory functions for autophagy (dashed line). Fork symbols: inhibition by indicated proteins. Arrow lines: activation by indicated proteins; downward arrow, downregulation. For abbreviations, see .
